Reduced, Swimming performance leads to Growth, reduction
Key event relationship 1641, AOP-Wiki
Upstream event: Reduced, Swimming performance
Downstream event: Growth, reduction

Part of:
- Inhibition of lysyl oxidase leading to enhanced chronic fish toxicity (AOP 242)